Receptor: ITGAV+ITGB8
Organism: Homo sapiens

Ligands in cell-cell communication lists:
1. COL4A1 (Collagen alpha-1(IV) chain): listed by CellChatDB (via LIANA), CellChatDB v2, Cellinker (via LIANA), LIANA consensus, OmniPath ligrecextra; COLLAGEN signalling; ecm-receptor; KEGG: hsa04512; PMID 7542940
2. COL4A3 (Collagen alpha-3(IV) chain): listed by CellChatDB (via LIANA), CellChatDB v2, Cellinker (via LIANA), LIANA consensus, OmniPath ligrecextra; COLLAGEN signalling; ecm-receptor; KEGG: hsa04512; PMID 14610079, 12842087
3. FN1 (Fibronectin): listed by CellChatDB (via LIANA), CellChatDB v2, Cellinker (via LIANA), LIANA consensus, OmniPath ligrecextra; FN1 signalling; ecm-receptor; KEGG: hsa04512; PMID 7542940, 23154389
4. LAMA1 (Laminin subunit alpha-1): listed by CellChatDB (via LIANA), CellChatDB v2, Cellinker (via LIANA), LIANA consensus, OmniPath ligrecextra; LAMININ signalling; ecm-receptor; KEGG: hsa04512; PMID 7542940
5. VTN (Vitronectin): listed by CellChatDB (via LIANA), CellChatDB v2, Cellinker (via LIANA), LIANA consensus, OmniPath ligrecextra; VTN signalling; ecm-receptor; KEGG: hsa04512; PMID 23154389
6. COL1A1 (Collagen alpha-1(I) chain): listed by CellChatDB (via LIANA), CellChatDB v2, LIANA consensus, OmniPath ligrecextra; COLLAGEN signalling; ecm-receptor; KEGG: hsa04512
7. COL1A2 (Collagen alpha-2(I) chain): listed by CellChatDB (via LIANA), CellChatDB v2, LIANA consensus, OmniPath ligrecextra; COLLAGEN signalling; ecm-receptor; KEGG: hsa04512
8. COL2A1 (Collagen alpha-1(II) chain): listed by CellChatDB (via LIANA), CellChatDB v2, LIANA consensus, OmniPath ligrecextra; COLLAGEN signalling; ecm-receptor; KEGG: hsa04512
9. COL4A2 (Collagen alpha-2(IV) chain): listed by CellChatDB (via LIANA), CellChatDB v2, LIANA consensus, OmniPath ligrecextra; COLLAGEN signalling; ecm-receptor; KEGG: hsa04512
10. COL4A4 (Collagen alpha-4(IV) chain): listed by CellChatDB (via LIANA), CellChatDB v2, LIANA consensus, OmniPath ligrecextra; COLLAGEN signalling; ecm-receptor; KEGG: hsa04512
11. COL4A5 (Collagen alpha-5(IV) chain): listed by CellChatDB (via LIANA), CellChatDB v2, LIANA consensus, OmniPath ligrecextra; COLLAGEN signalling; ecm-receptor; KEGG: hsa04512
12. COL4A6 (Collagen alpha-6(IV) chain): listed by CellChatDB (via LIANA), CellChatDB v2, LIANA consensus, OmniPath ligrecextra; COLLAGEN signalling; ecm-receptor; KEGG: hsa04512
13. COL6A1 (Collagen alpha-1(VI) chain): listed by CellChatDB (via LIANA), CellChatDB v2, LIANA consensus, OmniPath ligrecextra; COLLAGEN signalling; ecm-receptor; KEGG: hsa04512
14. COL6A2 (Collagen alpha-2(VI) chain): listed by CellChatDB (via LIANA), CellChatDB v2, LIANA consensus, OmniPath ligrecextra; COLLAGEN signalling; ecm-receptor; KEGG: hsa04512
15. COL6A3 (Collagen alpha-3(VI) chain): listed by CellChatDB (via LIANA), CellChatDB v2, LIANA consensus, OmniPath ligrecextra; COLLAGEN signalling; ecm-receptor; KEGG: hsa04512
16. COL6A5 (Collagen alpha-5(VI) chain): listed by CellChatDB (via LIANA), CellChatDB v2, LIANA consensus, OmniPath ligrecextra; COLLAGEN signalling; ecm-receptor; KEGG: hsa04512
17. COL6A6 (Collagen alpha-6(VI) chain): listed by CellChatDB (via LIANA), CellChatDB v2, LIANA consensus, OmniPath ligrecextra; COLLAGEN signalling; ecm-receptor; KEGG: hsa04512
18. COL9A1 (Collagen alpha-1(IX) chain): listed by CellChatDB (via LIANA), CellChatDB v2, LIANA consensus, OmniPath ligrecextra; COLLAGEN signalling; ecm-receptor; KEGG: hsa04512
19. COL9A2 (Collagen alpha-2(IX) chain): listed by CellChatDB (via LIANA), CellChatDB v2, LIANA consensus, OmniPath ligrecextra; COLLAGEN signalling; ecm-receptor; KEGG: hsa04512
20. COL9A3 (Collagen alpha-3(IX) chain): listed by CellChatDB (via LIANA), CellChatDB v2, LIANA consensus, OmniPath ligrecextra; COLLAGEN signalling; ecm-receptor; KEGG: hsa04512
21. LAMA2 (Laminin subunit alpha-2): listed by CellChatDB (via LIANA), CellChatDB v2, LIANA consensus, OmniPath ligrecextra; LAMININ signalling; ecm-receptor; KEGG: hsa04512
22. LAMA3 (Laminin subunit alpha-3): listed by CellChatDB (via LIANA), CellChatDB v2, LIANA consensus, OmniPath ligrecextra; LAMININ signalling; ecm-receptor; KEGG: hsa04512
23. LAMA4 (Laminin subunit alpha-4): listed by CellChatDB (via LIANA), CellChatDB v2, LIANA consensus, OmniPath ligrecextra; LAMININ signalling; ecm-receptor; KEGG: hsa04512
24. LAMA5 (Laminin subunit alpha-5): listed by CellChatDB (via LIANA), CellChatDB v2, LIANA consensus, OmniPath ligrecextra; LAMININ signalling; ecm-receptor; KEGG: hsa04512
25. LAMB1 (Laminin subunit beta-1): listed by CellChatDB (via LIANA), CellChatDB v2, LIANA consensus, OmniPath ligrecextra; LAMININ signalling; ecm-receptor; KEGG: hsa04512
26. LAMB2 (Laminin subunit beta-2): listed by CellChatDB (via LIANA), CellChatDB v2, LIANA consensus, OmniPath ligrecextra; LAMININ signalling; ecm-receptor; KEGG: hsa04512
27. LAMB3 (Laminin subunit beta-3): listed by CellChatDB (via LIANA), CellChatDB v2, LIANA consensus, OmniPath ligrecextra; LAMININ signalling; ecm-receptor; KEGG: hsa04512
28. LAMC1 (Laminin subunit gamma-1): listed by CellChatDB (via LIANA), CellChatDB v2, LIANA consensus, OmniPath ligrecextra; LAMININ signalling; ecm-receptor; KEGG: hsa04512
29. LAMC2 (Laminin subunit gamma-2): listed by CellChatDB (via LIANA), CellChatDB v2, LIANA consensus, OmniPath ligrecextra; LAMININ signalling; ecm-receptor; KEGG: hsa04512
30. LAMC3 (Laminin subunit gamma-3): listed by CellChatDB (via LIANA), CellChatDB v2, LIANA consensus, OmniPath ligrecextra; LAMININ signalling; ecm-receptor; KEGG: hsa04512
31. TGFB1 (Transforming growth factor beta-1 proprotein): listed by Baccin 2019 (via LIANA)